Drug group: Pramiracetam
KEGG drug group DG00981

[Class]
Neuropsychiatric agent
DG01969  Racetam derivative, nootropic

[Members]
D08405  Pramiracetam (INN)
D05592  Pramiracetam hydrochloride (USAN)
D05593  Pramiracetam sulfate (USAN)

[Comment]
ATC code: N06BX16
